Isolated anhidrosis with normal sweat glands
KEGG disease H02281
Also called: Dann-Epstein-Sohar syndrome
Category: Skin disease

Anhidrosis is defined as the absence of perspiration in the presence of an appropriate stimulus such as heat, exercise, or pharmacological agonists. Isolated anhidrosis with normal sweat glands (ANHD) is very rare autosomal recessive anhidrosis. A homozygous missense mutation in ITPR2 has been identified in all affected family members. ITPR2 encodes a Ca2+ release channel in the endoplasmic reticulum.

[Genes]
ITPR2 (inositol 1,4,5-trisphosphate receptor type 2)

[Pathways]
Calcium signaling pathway (hsa04020)

[Networks]
Calcium signaling (nt06528)

[Classification]
Human diseases in ICD-11 classification > 14 Diseases of the skin > Skin disorders involving specific cutaneous structures > Disorders of the epidermis and epidermal appendages > Disorders of eccrine sweat glands or sweating > EE01  Hypohidrosis
Pathway-based classification of diseases > Signal transduction > nt06528  Calcium signaling

[Cross-references]
ICD-11: EE01.Y
MeSH: D007007
OMIM: 106190

[References]
Dann EJ et al. Familial generalized anhidrosis. Isr J Med Sci 26:451-3 (1990) PMID:2401610
Klar J et al. Abolished InsP3R2 function inhibits sweat secretion in both humans and mice. J Clin Invest 124:4773-80 (2014) doi:10.1172/JCI70720
